PELP1 (Homo sapiens): relations recorded in NCI Pathway Interaction Database
These relations were computed from reaction records, so a cited paper may support only one of the underlying steps.

PELP1 catalyses a step that follows the step catalysed by PIP5K1A [PMID 1652056, 7982920, 8052307, 8632828, 9029085, 9307042 and 25 more]; PIP5K1B [PMID 1652056, 7982920, 8052307, 8632828, 9029085, 9307042 and 30 more]; PIP5K1C [PMID 1652056, 7982920, 8052307, 8632828, 9029085, 9307042 and 30 more]; PITPNA [PMID 1652056, 7982920, 8052307, 9029085, 9307042, 9593664 and 24 more].
PELP1 catalyses a step that precedes the step catalysed by CSF2 [PMID 1652056, 7556092, 7982920, 8052307, 8643691, 9029085 and 34 more]; CSF2RA [PMID 1652056, 7556092, 7982920, 8052307, 8643691, 9029085 and 34 more]; CSF2RB [PMID 1652056, 7556092, 7982920, 8052307, 8643691, 9029085 and 34 more]; INPP5D [PMID 1652056, 7556092, 7982920, 8052307, 8643691, 9029085 and 34 more]; INPPL1 [PMID 1652056, 7556092, 7982920, 8052307, 8643691, 9029085 and 34 more]; JAK2 [PMID 1652056, 7556092, 7982920, 8052307, 8643691, 9029085 and 34 more].